MNXR163080: Transport of TrpMetArg, Extracellular

Reaction: PMF (MNXM01) [side 1] + Trp-Met-Arg (MNXM744942) [side 1] = PMF (MNXM01) [side 2] + Trp-Met-Arg (MNXM744942) [side 2]
Mass and charge balanced. Transport between compartments.

The same reaction in each source database:
- BiGG TRPMETARGt (Transport of TrpMetArg, Extracellular): H+ [cytosol] + Tryptophanyl-Methionyl-Arginine [cytosol] = H+ [extracellular] + Tryptophanyl-Methionyl-Arginine [extracellular]
- VMH TRPMETARGt: h [extracellular] + Tryptophanyl-Methionyl-Arginine [extracellular] => h [cytosol] + Tryptophanyl-Methionyl-Arginine [cytosol]
